Ortholog: zinc finger CCCH domain-containing protein 13
KEGG ortholog K22909
Symbol: ZC3H13

Functional classification
  KEGG Orthology (KO) > Brite Hierarchies > Protein families: genetic information processing > Messenger RNA biogenesis
  Messenger RNA biogenesis > Eukaryotic type > mRNA processing factors > 3' end processing > N6-methyltransferase complex

Genes in model organisms
  Homo sapiens (human): ZC3H13
  Mus musculus (house mouse): Zc3h13
  Rattus norvegicus (rat): Zc3h13
  Danio rerio (zebrafish): zc3h13

References
  Yue Y et al. VIRMA mediates preferential m(6)A mRNA methylation in 3'UTR and near stop codon and associates with alternative polyadenylation. Cell Discov 4:10 (2018) doi:10.1038/s41421-018-0019-0
